Pathway figure: VEGFB Promotes Myoblasts Proliferation and Differentiation through VEGFR1-PI3K/Akt Signaling Pathway
Paper: VEGFB Promotes Myoblasts Proliferation and Differentiation through VEGFR1-PI3K/Akt Signaling Pathway. Mingfa Ling, et al. Int J Mol Sci. 2021 Dec;22(24):13352. PMC8707860, F7
Automatic matches of the figure's words to Homo sapiens gene names (unchecked): VEGFB, MTOR, PCNA, MYOG

Caption: Proposed signaling pathways for VEGFB to promote C2C12 myoblasts proliferation and differentiation.
